A compound

## Properties
* Formula: C43H77N3O20P2
* Exact mass: 1017.4576
* Mol weight: 1018.03

## Reactions
* this compound + H2O <=> UMP + Lipid X (R04549, EC 3.6.1.54)
* UDP-3-O-(3-hydroxytetradecanoyl)-D-glucosamine + (3R)-3-Hydroxytetradecanoyl-[acyl-carrier protein] <=> this compound + Acyl-carrier protein (R04550, EC 2.3.1.191)
* this compound + Lipid X <=> UDP + Lipid A disaccharide (R04606, EC 2.4.1.182)

## Pathways
* Lipopolysaccharide biosynthesis (map00540)
* Metabolic pathways (map01100)

## Modules
* KDO2-lipid A biosynthesis, Raetz pathway, LpxL-LpxM type (M00060)

## Classification
* Lipids > SL  Saccharolipids > SL01 Acylaminosugars > SL0102 Diacylaminosugars

This compound is UDP-2,3-bis(3-hydroxytetradecanoyl)glucosamine.
KEGG compound C04652
Also called: UDP-2,3-bis(beta-hydroxymyristoyl)-D-glucosamine; UDP-2,3-bis(3-hydroxytetradecanoyl)-D-glucosamine; UDP-2,3-bis[O-(3R)-3-hydroxymyristoyl]-alpha-D-glucosamine

## Cross-references
* PubChem: 7239
* ChEBI: 17787
* LIPIDMAPS: LMSL01020002
* PDB-CCD: UDG[PDBj]
* J-GLOBAL: J2.752.732I
